The receptor for IL-6 consists of the ligand binding component (IL-6R) and the signal-transducing gp130
Specific targeting of IL-6 signalling pathway: a new way to treat IBD?. P DESREUMAUX. Gut. 2000 Oct;47(4):465-466. PMC1728094, F1

The receptor for IL-6 consists of the ligand binding component (IL-6R) and the signal-transducing gp130. The soluble form of the IL-6R may form a complex with IL-6 having the ability to bind gp130 (trans signaling) expressed by T cells and to activate the anti-apoptotic STAT-3 dependent genes bcl-2 and bcl-xl. In inflammatory diseases, targeting of IL-6 signaling pathway modulates inflammation at least in part through the regulation of T cell expansion and the expression of adhesion molecules.

Automatic matches of the figure's words to Homo sapiens gene names (unchecked): STAT3, VCAM1, ICAM1
